Strategies for the generation of temperature‐sensitive (ts) alleles
Synthetic biology approaches to generate temperature‐sensitive alleles for the Sterile Insect Technique. Chun Yin Leung, et al. Insect Sci. 2025 Nov 03;33(2). PMC13087860, F2

Strategies for the generation of temperature‐sensitive (ts) alleles. (A) Rational design. Computational workflow is used to predict structure‐based mutations in the protein of interest (POI). Protein structures are first predicted using AlphaFold2 (Jumper et al., 2021), then subjected to stability analyses with FoldX and Rosetta (Rohl et al., 2004; Schymkowitz et al., 2005) to identify destabilizing mutations likely to confer temperature sensitivity. Destabilizing mutations are characterized by increase in the difference in Gibbs free energy (ΔG) between the wild‐type and mutant protein (ΔΔG = ΔG wt − ΔG mut). Selected point mutations are then introduced into the endogenous locus via precise genome editing. The resulting mutant strains are evaluated for phenotypic effects at permissive and restrictive temperatures, allowing identification of alleles with ts phenotypes. (B) A ts intein is inserted into an important domain of the POI to achieve conditional control of protein function through temperature‐controlled protein splicing. The target protein is expressed as an inactive precursor consisting of an N‐extein, a ts intein, and a C‐extein. At permissive temperatures, the intein folds correctly and catalyses its own excision via protein splicing, ligating the N‐ and C‐terminal exteins to produce a functional protein. At non‐permissive temperatures, the intein becomes misfolded and thus inactive, blocking splicing and preventing the formation of the active protein. (C) A temperature‐induced N‐degron is fused to the POI. This enables conditional degradation of the POI in response to elevated temperature via the N‐end rule pathway. The fusion protein consists of an N‐terminal ubiquitin moiety followed by a destabilizing residue (e.g., arginine), a ts dihydrofolate reductase (DHFRts) domain, and the POI. During translation, the N‐terminal ubiquitin is cotranslationally cleaved by deubiquitinating enzymes (DUBs), exposing the engineered destabilizing residue (X; e.g., arginine), which is recognized by the N‐end rule pathway. At permissive temperatures, the DHFRts domain is folded, shielding internal lysine (K) residues critical for ubiquitination, and the fusion protein remains stable. Upon temperature shift to a restrictive condition, the DHFRts domain unfolds, exposing the hidden lysines (K), thereby enabling ubiquitination and proteasomal degradation
